Regulon: SahR regulon
Species: Geobacter sp. FRC-32
Database: RegPrecise 3
Biological process: Methionine metabolism
Effector: S-adenosylhomocysteine
Regulator family: ArsR
Regulator locus tag: Geob_2249
Regulog: SahR - Desulfuromonadales
Regulator type: Transcription factor
Regulation mode: repressor
Size: 2 genes in 1 operons
Method: comparative genomics reconstruction; positions are relative to the first gene's start codon

Regulated operons:
- sahR-ahcY. Site: ATATCAAGAAAAATTGATAT at -41 (score 6.1). Genes: sahR (Geob_2249): Transcriptional regulator of methionine metabolism, ArsR family; ahcY (Geob_2250): Adenosylhomocysteinase (EC 3.3.1.1).
